MNXR147047: D-Fructose-2,6-bisphosphate 2-phosphohydrolase

Reaction: Beta-D-Fructose 6-phosphate + phosphate = beta-D-fructose 2,6-bisphosphate + H2O
Not balanced or not checked.
Compounds:
- Beta-D-Fructose 6-phosphate (MNXM730218; biggM:f6p_B)
- phosphate (MNXM9; chebi:43474), HO4P, charge -2, SMILES [H]OP(=O)([O-])[O-]
- beta-D-fructose 2,6-bisphosphate (MNXM739220; chebi:58579), C6H10O12P2, charge -4, SMILES O=P([O-])([O-])OC[C@H]1O[C@@](CO)(OP(=O)([O-])[O-])[C@@H](O)[C@@H]1O
- H2O (WATER; mnx:WATER), H2O, charge 0, SMILES [H]O[H]
EC numbers: 3.1.3.46 (fructose-2,6-bisphosphate 2-phosphatase)

The same reaction in each source database:
- BiGG FBPPH (D-Fructose-2,6-bisphosphate 2-phosphohydrolase): Phosphate + Beta-D-Fructose 6-phosphate = H2O H2O + D Fructose 2 6 bisphosphate C6H10O12P2
